# Cct1, CTP:phosphocholine cytidylyltransferase 1 (Drosophila melanogaster)

Lipid-related gene in the LIPID MAPS Proteome Database (LMP008872). Gene ID 117353. UniProt Q7K4C7.

Synonyms: Cct; cct1; CCT1; CG1049; CT41283; Dmel\CG1049
Map Location: 62A3-62A5
GO function: choline-phosphate cytidylyltransferase activity (IDA)
GO process: CDP-choline pathway (IDA); determination of adult lifespan (IMP); endocytosis (IMP); establishment of ommatidial planar polarity (IMP); eye development (IMP); imaginal disc-derived wing morphogenesis (IMP); oogenesis (IMP); phosphatidylcholine biosynthetic process (IC)
GO component: nucleus (IDA)
Domains: Cytidyltransferase-like domain; Rossmann-like alpha/beta/alpha sandwich fold